The Copper Transporter (Ctr) Family (TC 1.A.56)
===============================================

Transporter Classification Database family. Class 1: Channels/Pores; subclass 1.A: α-Type Channels. 27 transport systems.

1.A.56.1.1  Plasma membrane copper uptake transporter; takes up Cu2+ into the cytoplasm (Andrés-Colás et al. 2010). Met-rich motifs in the N-terminal region, an MXXXM motif in TMS-2, and a GXXXG motif in TMS-3 could be essential for Cu transport since they are highly conserved in all analyzed species (Vatansever et al. 2016). High-affinity copper transporters in Solanum lycopersicum have been characterized (Romero et al. 2021).
  Example: CopT1 of Arabidopsis thaliana [Plants]
  Protein: COPT1 (Q39065) - Copper transporter 1 - Arabidopsis thaliana (Mouse-ear cress) - 2 TMS - Membrane / Multi-pass membrane protein
  PMIDs: 7499355, 10718197, 14593172
  Pfam: PF04145

1.A.56.1.2  High affinity copper (Cu+) and silver (Ag+) uptake transporter, Ctr1 of 190 aas and 3 TMSs. The trimeric channel (Eisses and Kaplan, 2005) forms an oligomeric pore with each subunit displaying 3 TMSs and 2 metal binding motifs (Lee et al., 2007). TMS2 is sufficient to form the trimer, and the MXXM motif bind Ag+ (Dong et al. 2015). Ctr1 mediates basolateral uptakes of Cu+ in enterocytes (Zimnicka et al., 2007) and shows copper-dependent internalization and recycling which provides a reversible mechanism for the regulation of cellular copper entry (Molloy and Kaplan, 2009). It acts as a receptor for the two extinct viruses, CERV1 and CERV2 (Soll et al., 2010). Ctr1 takes up platinum anticancer drugs, cisplatin and carboplatin (Du et al., 2012). The 3-d structure is known (Yang et al., 2012). Ctr1 has a low turn over number of about 10 ions/second/trimer (Maryon et al. 2013). Methionine and histidine residues in the transmembrane domain are essential for transport of copper, but when mutated, they stimulated uptake of cisplatin (Larson et al. 2010). Plays important roles in the developing embryo as well as in adult ionic homeostasis (Wee et al. 2013). (-)-Epigallocatechin-3-gallate (EGCG), a major polyphenol from green tea, can enhance CTR1 mRNA and protein expression in ovarian cancer cells. EGCG inhibits the rapid degradation of CTR1 induced by cisplatin (cDDP). The combination of EGCG and cDDP increases the accumulation of cDDP and DNA-Pt adducts, and subsequently enhances the sensitivity of ovarian cancer (Wang et al. 2015). Steroid inhibitors may be able to overcome cycplatin resistance (Kadioglu et al. 2015). ctr1 is upregulated in colorectal cancer cells (Barresi et al. 2016). The N-terminus of CTR1 binds Cu2+ following transfer from blood copper carriers such as human serum albumin to the transporter (Bossak et al. 2018). Once in the cytosol, enzyme-specific chaperones receive copper from the CTR1 C-terminal domain and deliver it to their apoenzymes (Ilyechova et al. 2019). Ctr1 is part of the Sp1-Slc31a1/Ctr1 copper-sensing system, and carnosine, a brain dipeptide, influences copper homeostasis in murine CNS-derived cells (Barca et al. 2019). A proteomic view of cellular responses of macrophages to copper has appeared (Dalzon et al. 2021). Tetrahedral framework nucleic acid delivered RNA therapeutics significantly attenuate pancreatic cancer progression via inhibition of CTR1-dependent copper absorption (Song et al. 2021). Electron paramagnetic resonance (EPR) has been used to study conformational changes during transport (Hofmann and Ruthstein 2022). Ctr1 is the main entry point for Cu' ions in eukaryotes. It contains intrinsically disordered regions, IDRs, both at its N-terminal (Nterm) and C-terminal ends. The former delivers copper ions from the extracellular matrix to the selectivity filter in the Ctr1 lumen. Aupič et al. 2022 showed that Cu+ ions and a lipidic environment drive the insertion of the N-terminus into the Ctr1 selectivity filter, causing its opening. Through a lipid-aided conformational switch of one of the transmembrane helices, the conformational change of the selectivity filter propagates down to the cytosolic gate of Ctr1. Polymorphic renal transporters and cisplatin's toxicity in urinary bladder cancer patients have been reviewed (Selim et al. 2023). Rosmarinic acid has a protective effect on Ctr1 expression in cisplatin-treated mice (Akhter et al. 2023). Disorders of copper metabolism can be caused by variants in CTR1 (Batzios et al. 2022). Increased oxygen levels in cartilage induce cuproptosis, thereby accelerating osteoarthritis progression, whereas HIF-1α stabilization mitigates this process (Jiang et al. 2025).
  Example: SLC31A1 or Ctr1 of Homo sapiens [Animals]
  Substrates: copper(1+), silver(1+)
  Protein: SLC31A1 (O15431) - High affinity copper uptake protein 1 - Homo sapiens (Human) - 3 TMS - Membrane / Multi-pass membrane protein
  Structures: 2LS2, 2LS3, 2LS4
  OMIM: 603085
  PMIDs: 9207117, 14702039, 17974005, 15164053, 15489334, 17525160, 16501047, 11734551
  Pfam: PF04145

1.A.56.1.3  Vacuolar copper transporter (exports Cu+ from the vacuole to the cytoplasm; acts with Fre6 (Q12473: TC# 5.B.1.7.1) (metalo-reductase that reduces Cu2+ to Cu+ in the vacuole) (Rees and Thiele, 2007). YeastCtr2p of Saccharomyces cerevisiae
  Substrates: copper(1+)
  Protein: CTR2 (P38865) - Copper transport protein CTR2 - Saccharomyces cerevisiae (strain ATCC 204508 / S288c) (Baker's yeast) - 2 TMS - Vacuole membrane / Multi-pass membrane protein
  PMIDs: 8091229, 7499355, 15494390, 16847258
  Pfam: PF04145

1.A.56.1.4  Copper uptake transporterYeastCtr3p of Saccharomyces cerevisiae
  Substrates: copper(1+)
  Protein: CTR3 (Q06686) - Copper transport protein CTR3 - Saccharomyces cerevisiae (strain ATCC 204508 / S288c) (Baker's yeast) - 2 TMS - Cytoplasmic vesicle membrane / Multi-pass membrane protein
  PMIDs: 8756349, 9169871, 17322287, 16847258
  Pfam: PF04145

1.A.56.1.5  The heterodimeric high affinity copper uptake transporter, Ctr4/Ctr5. The Ctr4 central domain may mediate Cu2+ transport in this hetero-complex, whereas the Ctr5 carboxyl-terminal domain functions in the regulation of trafficking of the Cu2+ transport complex to the cell surface (Beaudoin et al., 2011).
  Example: Ctr4/Ctr5 of Schizosaccharomyces pombe Ctr4 Ctr5 [Yeast]
  Substrates: copper(2+)
  Proteins: ctr4 (O94722) - Copper transport protein ctr4 - Schizosaccharomyces pombe (strain 972 / ATCC 24843) (Fission yeast) - 3 TMS - Membrane / Multi-pass membrane protein; ctr5 (Q9P7F9) - Copper transport protein ctr5 - Schizosaccharomyces pombe (strain 972 / ATCC 24843) (Fission yeast) - 2 TMS - Membrane / Multi-pass membrane protein
  PMIDs: 10593913, 11859360, 11274192, 18257517
  Pfam: PF04145

1.A.56.1.6  Vacuolar, trimeric copper release protein (Beaudoin et al. 2013).
  Example: Ctr6 of Schizosaccharomyces pombe [Yeast]
  Substrates: copper(1+)
  Protein: ctr6 (Q9USV7) - Copper transport protein ctr6 - Schizosaccharomyces pombe (strain 972 / ATCC 24843) (Fission yeast) - 2 TMS - Vacuole membrane / Multi-pass membrane protein
  PMIDs: 11859360, 12244050
  Pfam: PF04145

1.A.56.1.7  The CtrlB Copper transporter (expressed during late embryonic and larval stages of development in response to copper deprivation (Zhou et al., 2003).AnimalsCtrlB of Drosophila melanogaster (Q9VHS6)
  Substrates: copper(1+)
  Protein: Ctr1B (Q9VHS6) - Copper transporter 1B aka Ctr1B aka RE11491p - Drosophila melanogaster (Fruit fly) - 3 TMS - Cell membrane / Multi-pass membrane protein
  PMIDs: 12537572, 10731132
  Pfam: PF04145

1.A.56.1.8  The plasma membrane copper import transporter, Ctr1A (3 isoforms in Drosophila, Ctr1A, 1B and 1C; Ctr1A but not Ctr1B is required for development) (Turski and Thiele, 2007)AnimalsCtr1A of Drosophila melanogaster (Q9W3X9)
  Substrates: copper(1+)
  Protein: Ctr1A (Q9W3X9) - CG3977-PA - Drosophila melanogaster (Fruit fly) - 2 TMS - Endoplasmic reticulum membrane / Multi-pass membrane protein
  PMIDs: 12537572, 10731132
  Pfam: PF04145

1.A.56.1.9  Probable low affinity copper uptake protein 2 (Ctr2) (present in the plasma membrane and interbal membranes where it stimulates copper uptake into the cytoplasm) (Bertinato et al., 2007; Wee et al. 2013).
  Example: SLC31A2 of Homo sapiens [Animals]
  Substrates: copper(1+)
  Protein: SLC31A2 (O15432) - Protein SLC31A2 - Homo sapiens (Human) - 3 TMS - Membrane / Multi-pass membrane protein
  OMIM: 603088
  PMIDs: 9207117, 15489334
  Pfam: PF04145

1.A.56.1.10  The vacuolar copper transporter, Ctr2 (Involved in spore germination and pathogenesis (Barhoom et al., 2008))FungiCtr2 of Colletotrichum gloeosporioides (A9XIK8)
  Substrates: copper(1+)
  Protein: A9XIK8 - CTR2 long splice variant - Colletotrichum gloeosporioides f. sp. aeschynomenes - 3 TMS - Cell inner membrane / Multi-pass membrane protein
  PMIDs: 18456860
  Pfam: PF04145

1.A.56.1.11  Vacuolar/tonoplast copper transporter 5 (AtCOPT5). It exports copper from the vacuole to the cytoplasm and is required for photosynthetic electron transport under comditions of copper deficiency. It also promotes interorgan allocation of copper (Garcia-Molina et al. 2011; Klaumann et al. 2011).
  Example: COPT5 of Arabidopsis thaliana [Plants]
  Substrates: copper(1+)
  Protein: COPT5 (Q93VM8) - Copper transporter 5 - Arabidopsis thaliana (Mouse-ear cress) - 2 TMS - Membrane / Multi-pass membrane protein
  PMIDs: 11130714, 14593172, 12650623
  Pfam: PF04145

1.A.56.1.12  Putative copper transporter 5.2 (OsCOPT5.2)PlantsCOPT5.2 of Oryza sativa subsp. japonica
  Substrates: copper(1+)
  Protein: COPT5.2 (Q6Z0Q9) - Putative copper transporter 5.2 - Oryza sativa subsp. japonica (Rice) - 3 TMS - Membrane / Multi-pass membrane protein
  PMIDs: 16100779
  Pfam: PF04145

1.A.56.1.13  Copper transporter 3 (OsCOPT3)PlantsCOPT3 of Oryza sativa subsp. japonica
  Substrates: copper(1+)
  Protein: COPT3 (Q5ZD08) - Copper transporter 3 - Oryza sativa subsp. japonica (Rice) - 2 TMS - Membrane / Multi-pass membrane protein
  PMIDs: 16261349, 16100779, 18089549, 12869764
  Pfam: PF04145

1.A.56.1.14  Copper uptake system, COPT6. Interacts with itself and its homologue, COPT1. Regulated by copper availability by using SPL7 (Jung et al., 2012).
  Example: COPT6 of Arabidopsis thaliana (Q8GWP3) [Plants]
  Substrates: copper(1+)
  Protein: COPT6 (Q8GWP3) - Copper transporter 6 - Arabidopsis thaliana (Mouse-ear cress) - 2 TMS - Membrane / Multi-pass membrane protein

1.A.56.1.15  Copper transport channel, PF14_0369 or CTR1 of 235 aas and 4 TMSs in a 1 (N-terminal) + 1 (central) + 2 (C-terminal) TMS arrangement (Choveaux et al. 2012). It binds Cu+ and is present in both the erythrocyte and parasite plasma membranes (Choveaux et al. 2012).
  Example: Copper transporter of Plasmodium falciparum [Alveolata]
  Substrates: copper(1+)
  Protein: CTR1 (Q8IL79) - Copper transporter putative - Plasmodium falciparum (isolate 3D7) - 3 TMS

1.A.56.1.16  Plasma membrane copper uptake channel of 257 aas, CtrC (Park et al. 2014).
  Example: CtrC of Neosartorya fumigata (Aspergillus fumigatus) [Fungi]
  Substrates: copper(1+)
  Protein: ctrC (Q4WHY8) - High-affinity copper transporter ctrC - Aspergillus fumigatus (strain ATCC MYA-4609 / CBS 101355 / FGSC A1100 / Af293) (Neosartorya fumigata) - 2 TMS

1.A.56.1.17  Grape vacuolar copper transporter, Ctr1 (Martins et al. 2012).
  Example: Ctr1 of Vitis vinifera [Plants]
  Substrates: copper(1+)
  Protein: D7TCD9 - Copper transporter - Vitis vinifera (Grape) - 3 TMS

1.A.56.1.18  Putative copper uptake transporter of 242 aas, CtrB (Park et al. 2014).
  Example: CtrB of Neosartorya fumigata (Aspergillus fumigatus) [Fungi]
  Substrates: copper(1+)
  Protein: ctrB (Q4WX45) - Copper transport protein B - Aspergillus fumigatus (strain ATCC MYA-4609 / CBS 101355 / FGSC A1100 / Af293) (Neosartorya fumigata) - 4 TMS

1.A.56.1.19  High affinity copper uptake transporter, Ctr-1, Ctr1 or Slc31a1 of 188 aas and 3 or 4 TMSs in a 1 or 2 + 2 TMS arrangement. It is maternally loaded, and transcripts can be detected throughout development and in adult fish. Distribution of ctr1 message appears ubiquitous during early stages, becoming restricted to the brain and ventral tissues by 24 h post fertilization. Beginning at 3 days post fertilization, expression is found mainly in the developing intestine. Knockdown of ctr1 by antisense morpholino oligonucleotides causes early larval lethality (Mackenzie et al. 2004).
  Example: Ctr1 of Danio rerio (Zebrafish) (Brachydanio rerio)
  Substrates: copper cation
  Protein: Q8QH07 - Copper transporter - Danio rerio (Zebrafish) - 3 TMS - Membrane / Multi-pass membrane protein

1.A.56.1.20  CTR2 of 160 aas and 4 TMSs in a 1 (N=terminal) + 1 (middle) + 2 TMS (C-terminal) arrangement (Wunderlich 2022).
  Example: CTR2 of Plasmodium falciparum
  Protein: CTR2 (Q8ILN2) - Copper transport protein - Plasmodium falciparum (isolate 3D7) - 4 TMS - Membrane / Multi-pass membrane protein

1.A.56.1.21  Copper uptake transporter, COPT1, of 241 aas and 3 equally spaced TMSs. Copper (Cu) bioaccumulation and uptake are controlled by the cell cycle. A cyclical kinetics of Cu bioaccumulation and surge in the S/M growth phase were observed in the synchronized green algae Chlamydomonas reinhardtii.and COPT1 was responsible (Deng and Wang 2023). Additionally, ATX1 activity for Cu efflux was supressed simultaneously.
  Example: COPT1 of Chlamydomonas reinhardtii (Chlamydomonas smithii)
  Substrates: copper cation
  Protein: Q0ZB34 - Copper transport protein - Chlamydomonas reinhardtii (Chlamydomonas smithii) - 3 TMS - Membrane / Multi-pass membrane protein

1.A.56.1.22  
  Substrates: copper cation
  Protein: AAL74264.1

1.A.56.2.1  Plasma membrane high affinity copper transporter, Ctr1p (Puig et al., 2002); acts with Fre1 (P32791: TC# 5.B.1.5.1) (metalo-reductase that reduces Cu2+ to Cu+ at the cell surface (Rees and Thiele, 2007). YeastCtr1p of Saccharomyces cerevisiae
  Substrates: copper(1+)
  Protein: CTR1 (P49573) - Copper transport protein CTR1 - Saccharomyces cerevisiae (strain ATCC 204508 / S288c) (Baker's yeast) - 2 TMS - Membrane / Multi-pass membrane protein
  PMIDs: 8293472, 9169875, 17322287, 7929270, 14562106, 17330950, 17563356, 18407956
  Pfam: PF04145

1.A.56.2.2  High affinity copper transporter, Ctr1p (Marvin et al., 2004) of 251 aas with 4 putative TMSs, one N-terminal, a second at residue 100, and two more C-terminal. Chlorhexidine digluconate (CHG) is a broad-spectrum antimicrobial agent widely used in dental practice and has been recommended to treat oral candidiasis. It targets Ctr1p in C. albicans (Jiang et al. 2023).
  Example: Ctr1p of Candida albicans (CAB878806) [Yeast]
  Substrates: copper(1+)
  Protein: Q9P871 - Ctr1p - Candida albicans (Yeast) - 2 TMS - Membrane / Multi-pass membrane protein
  PMIDs: 12777486
  Pfam: PF04145

1.A.56.3.1  Ctr1 assimilatory copper transporter (has a Cx2(Mx2)2 (C-x)5 motif) (Page et al. 2009).
  Example: Ctr1 of Chlamydomonas reinhardtii (Q4U0V9) [Green algae]
  Substrates: copper(1+)
  Protein: Q4U0V9 - Transmembrane copper transporter CTR1 - Chlamydomonas reinhardtii - 3 TMS - Cell membrane / Multi-pass membrane protein
  PMIDs: 19318609, 17932292
  Pfam: PF04145

1.A.56.3.2  Copper uptake porter, CtrA2 (Park et al. 2014).
  Example: CtrA2 of Neosartorya fumigata (Aspergillus fumigatus) [Fungi]
  Substrates: copper(1+)
  Protein: ctrA2 (Q4WCY0) - High-affinity copper transporter ctrA2 - Aspergillus fumigatus (strain ATCC MYA-4609 / CBS 101355 / FGSC A1100 / Af293) (Neosartorya fumigata) - 2 TMS

1.A.56.3.3  Uncharacterized protein of 244 aas and 3 TMSs
  Example: UP of Vitrella brassicaformis
  Protein: CEM39663.1 - unnamed protein product - Vitrella brassicaformis CCMP3155 - 3 TMS